Possible Homo sapiens genes, matched automatically to the figure's text: TRADD, TRAF2, FADD, TRAF1
Possible Mus musculus genes, matched automatically to the figure's text: Tradd, Traf2, Rip, Fadd, Traf1

Caption: TNF receptor (TNFR) pathway of signaling. Two complex model is shown. Upon ligation with TNF-α (with in 10–20 min), TNFR I undergo trimerization and recruits various adapter molecules resulting in the activation of NF-κB, which induces several anti-apoptotic genes (Complex I formation) and survival signal. This is followed by (more than 2–3 hours) by an endocytosis of receptor complex resulting in the dissociation of certain adapter proteins (TRAF-2, RIP) and recruitment of fas – associated death domain (FADD) and procasepase-8 to form death-inducing signaling complex (DISC). In the DISC, caspase-8 is activated and released into the cytoplasm where it activates effector caspases to induce apoptosis.
Paper: A paradox of immunodeficiency and inflammation in human aging: lessons learned from apoptosis. Sudhir Gupta, et al. Immun Ageing. 2006;3:5-5. PMC1475884, F2
Pathway figure: TNF receptor (TNFR) pathway of signaling
